One subsystem of Escherichia_coli_MG1655_HMOs (BioModels MODEL2405300001), a genome-scale metabolic model of Escherichia coli: 13 reactions and 16 genes.
The model assigns no subsystems; reactions are grouped by the KEGG pathway of their KEGG reaction, so a group may be only a fragment of its pathway.

reaction | equation | compartment | EC | gene rule | PMID
3,4-Dihydroxy-2-butanone-4-phosphate synthase | D-Ribulose 5-phosphate => 3,4-dihydroxy-2-butanone 4-phosphate + Formate | cytosol | 4.1.99.12 | NP_417513.1 | -
Riboflavin synthase | 4-(1-D-Ribitylamino)-5-aminouracil + 3,4-dihydroxy-2-butanone 4-phosphate => 6,7-Dimethyl-8-(1-D-ribityl)lumazine + 2 H2O + Phosphate | cytosol | 2.5.1.78, 2.5.1.9 | NP_414949.1 or NP_416179.1 | -
Riboflavin synthase | 2 6,7-Dimethyl-8-(1-D-ribityl)lumazine => 4-(1-D-Ribitylamino)-5-aminouracil + Riboflavin C17H20N4O6 | cytosol | 2.5.1.9 | NP_414949.1 or NP_416179.1 | -
Riboflavin kinase | ATP + Riboflavin C17H20N4O6 => ADP + FMN C17H19N4O9P + H+ | cytosol | 2.7.1.26 | NP_414566.1 | -
Acid phosphatase (FMN) | FMN C17H19N4O9P + H2O => Phosphate + Riboflavin C17H20N4O6 | cytosol | 3.1.3.102, 3.1.3.2 | NP_414980.2 or NP_415365.4 or NP_415502.4 or NP_418257.1 | -
FMN adenylyltransferase | ATP + FMN C17H19N4O9P + H+ => FAD + Diphosphate | cytosol | 2.7.7.2 | NP_414566.1 | -
FMN reductase | FMN C17H19N4O9P + H+ + NADH => Reduced FMN + NAD+ | cytosol | 1.5.1.-, 1.5.1.36, 1.5.1.39, 1.5.1.41, 1.5.1.42 | NP_415457.1 or NP_418286.1 | -
FMN reductase | FMN C17H19N4O9P + H+ + NADPH => Reduced FMN + NADP+ | cytosol | 1.5.1.-, 1.5.1.38, 1.5.1.39 | NP_415457.1 or NP_418286.1 or (NP_417243.1 and NP_417244.1) | -
FAD reductase | FAD + H+ + NADPH => FADH2 + NADP+ | cytosol | 1.5.1.30, 1.5.1.45 | NP_417243.1 and NP_417244.1 | -
GTP cyclohydrolase II (25drapp) | GTP + 3 H2O => 2,5-Diamino-6-(ribosylamino)-4-(3H)-pyrimidinone 5'-phosphate + Formate + 2 H+ + Diphosphate | cytosol | 3.5.4.25 | NP_415793.1 | -
Diaminohydroxyphosphoribosylaminopryrimidine deaminase (25drapp) | 2,5-Diamino-6-(ribosylamino)-4-(3H)-pyrimidinone 5'-phosphate + H2O + H+ => 5-Amino-6-(5'-phosphoribosylamino)uracil + Ammonium | cytosol | 3.5.4.26 | NP_414948.1 | -
5-amino-6-(5-phosphoribosylamino)uracil reductase | 5-Amino-6-(5'-phosphoribosylamino)uracil + H+ + NADPH => 5-Amino-6-(5'-phosphoribitylamino)uracil + NADP+ | cytosol | 1.1.1.193 | NP_414948.1 | -
Pyrimidine phosphatase | 5-Amino-6-(5'-phosphoribitylamino)uracil + H2O => 4-(1-D-Ribitylamino)-5-aminouracil + Phosphate | cytosol | 3.1.3.-, 3.1.3.104 | NP_415365.4 or NP_416842.1 or NP_418257.1 or NP_418440.1 | -

Subsystem: Riboflavin metabolism